Thyroxine (Homo sapiens): relations recorded in Comparative Toxicogenomics Database

Thyroxine is used to produce 3,3',5-triiodo-L-thyronine.